MNXR205480: reaction in the MetaNetX namespace

Reaction: NADH (MNXM10) + 5 H(+) (MNXM1) + 3-Oxopentadecanoyl Coenzyme A (MNXM744554) = 3-hydroxypentadecanoyl-CoA (MNXM1554319) + NAD(+) (MNXM8)
Mass and charge balanced.
Compounds:
- NADH (MNXM10; chebi:57945), C21H27N7O14P2, charge -2, SMILES NC(=O)C1=CN([C@@H]2O[C@H](COP(=O)([O-])OP(=O)([O-])OC[C@H]3O[C@@H](N4C=NC5=C4N=CN=C5N)[C@H](O)[C@@H]3O)[C@@H](O)[C@H]2O)C=CC1
- H(+) (MNXM1; mnx:PROTON), H, charge 1, SMILES [H+]
- 3-Oxopentadecanoyl Coenzyme A (MNXM744554; biggM:M00897), C36H58N7O18P3S, charge -4, SMILES CCCCCCCCCCCCC(=O)CC(=O)SCCNC(=O)CCNC(=O)[C@H](O)C(C)(C)COP(=O)([O-])OP(=O)([O-])OC[C@H]1O[C@@H](N2C=NC3=C(N)N=CN=C32)[C@H](O)[C@@H]1OP(=O)([O-])[O-]
- 3-hydroxypentadecanoyl-CoA (MNXM1554319; hmdb:HMDB0301222), C36H64N7O18P3S, charge 0, SMILES CCCCCCCCCCCCC(O)CC(=O)SCCNC(=O)CCNC(=O)C(O)C(C)(C)COP(=O)(O)OP(=O)(O)OCC1OC(N2C=NC3=C(N)N=CN=C32)C(O)C1OP(=O)(O)O
- NAD(+) (MNXM8; chebi:57540), C21H26N7O14P2, charge -1, SMILES NC(=O)C1=CC=C[N+]([C@@H]2O[C@H](COP(=O)([O-])OP(=O)([O-])OC[C@H]3O[C@@H](N4C=NC5=C4N=CN=C5N)[C@H](O)[C@@H]3O)[C@@H](O)[C@H]2O)=C1

The same reaction in each source database:
- VMH HMR_3184: Nicotinamide adenine dinucleotide + 3-Hydroxypentadecanoyl Coenzyme A => h + Nicotinamide adenine dinucleotide - reduced + 3-Oxopentadecanoyl Coenzyme A
